acetyl-aspartyl-glutamyl-valyl-aspartal
Rattus norvegicus, Comparative Toxicogenomics Database, MeSH C099158

Interactions in context:
- acetyl-aspartyl-glutamyl-valyl-aspartal inhibits the reaction [Testosterone results in increased activity of CASP3 protein] (PMID 25673179)
- [acetyl-aspartyl-glutamyl-valyl-aspartal results in decreased activity of CASP3 protein] inhibits the reaction [2-methylcyclopentadienyl manganese tricarbonyl results in increased cleavage of and results in increased activity of PRKCD protein] (PMID 11880503)
- [acetyl-aspartyl-glutamyl-valyl-aspartal results in decreased activity of CASP3 protein] which results in decreased susceptibility to cobaltous chloride (PMID 11891799)
- acetyl-aspartyl-glutamyl-valyl-aspartal inhibits the reaction [cordycepin results in increased cleavage of CASP7 protein] (PMID 24704558)
- acetyl-aspartyl-glutamyl-valyl-aspartal inhibits the reaction [cordycepin results in increased cleavage of PARP1 protein] (PMID 24704558)
- acetyl-aspartyl-glutamyl-valyl-aspartal inhibits the reaction [2-methylcyclopentadienyl manganese tricarbonyl results in increased cleavage of and results in increased activity of PRKCD protein] (PMID 11880503)

Effects on cell and tissue processes:
- acetyl-aspartyl-glutamyl-valyl-aspartal inhibits the reaction [cobaltous chloride results in increased apoptotic process], in PC12 Cells (PMID 19156866)
- acetyl-aspartyl-glutamyl-valyl-aspartal inhibits the reaction [Cocaine results in increased apoptotic process], in Fetal Heart, Myocardium, Cells, Cultured (PMID 10604926)
- acetyl-aspartyl-glutamyl-valyl-aspartal inhibits the reaction [cordycepin results in increased apoptotic process], in Neuroglia, Cell Line, Tumor (PMID 24704558)
- acetyl-aspartyl-glutamyl-valyl-aspartal inhibits the reaction [Testosterone results in increased apoptotic process], in Myocytes, Cardiac, Cell Line (PMID 25673179)
- acetyl-aspartyl-glutamyl-valyl-aspartal inhibits the reaction [Troglitazone results in increased apoptotic process], in Muscle, Smooth, Vascular, Cells, Cultured (PMID 11068018)
- [acetyl-aspartyl-glutamyl-valyl-aspartal results in decreased activity of CASP3 protein] which results in decreased apoptotic process, in Motor Neurons, Cells, Cultured (PMID 9570801)
- acetyl-aspartyl-glutamyl-valyl-aspartal inhibits the reaction [Testosterone results in decreased cellular metabolic process], in Myocytes, Cardiac, Cell Line (PMID 25673179)
- acetyl-aspartyl-glutamyl-valyl-aspartal inhibits the reaction [Diclofenac results in increased positive regulation of apoptotic DNA fragmentation], in Gastric Mucosa, Cell Line (PMID 9851595)
